Reaction: (S)-oxalosuccinate (MNXM1093495) + H(+) (MNXM1) + NADPH (MNXM738702) = NADP(+) (MNXM5) + isocitrate(3-) (MNXM89661)
Mass and charge balanced.
Compounds:
- (S)-oxalosuccinate (MNXM1093495; chebi:153066), C6H3O7, charge -3, SMILES O=C([O-])C[C@H](C(=O)[O-])C(=O)C(=O)[O-]
- H(+) (MNXM1; mnx:PROTON), H, charge 1, SMILES [H+]
- NADPH (MNXM738702; chebi:57783), C21H26N7O17P3, charge -4, SMILES NC(=O)C1=CN([C@@H]2O[C@H](COP(=O)([O-])OP(=O)([O-])OC[C@H]3O[C@@H](N4C=NC5=C4N=CN=C5N)[C@H](OP(=O)([O-])[O-])[C@@H]3O)[C@@H](O)[C@H]2O)C=CC1
- NADP(+) (MNXM5; chebi:58349), C21H25N7O17P3, charge -3, SMILES NC(=O)C1=CC=C[N+]([C@@H]2O[C@H](COP(=O)([O-])OP(=O)([O-])OC[C@H]3O[C@@H](N4C=NC5=C4N=CN=C5N)[C@H](OP(=O)([O-])[O-])[C@@H]3O)[C@@H](O)[C@H]2O)=C1
- isocitrate(3-) (MNXM89661; chebi:16087), C6H5O7, charge -3, SMILES O=C([O-])CC(C(=O)[O-])C(O)C(=O)[O-]

The same reaction in each source database:
- BiGG: H+ + Nicotinamide adenine dinucleotide phosphate - reduced + Oxalosuccinate = Isocitrate + Nicotinamide adenine dinucleotide phosphate
- BiGG: H+ + Nicotinamide adenine dinucleotide phosphate - reduced + Oxalatosuccinate(3-) = Isocitrate + Nicotinamide adenine dinucleotide phosphate
- KEGG: Isocitrate + NADP+ <=> Oxalosuccinate + NADPH + H+
- SABIO-RK: NADP+ + Isocitrate = H+ + NADPH + Oxalosuccinate
- ModelSEED: NADP + Isocitrate = NADPH + H+ + Oxalosuccinate
- VMH: Nicotinamide adenine dinucleotide phosphate + Isocitrate => h + Nicotinamide adenine dinucleotide phosphate - reduced + oxalatosuccinate(3-)

Names: Isocitrate:NADP+ oxidoreductase (decarboxylating); Isocitrate:NADP+ oxidoreductase (decarboxylating) Citrate cycle (TCA cycle); isocitrate:NADP+ oxidoreductase; Isocitrate:NADP+ oxidoreductase; Isocitrate dehydrogenase [NADP]; Isocitrate dehydrogenase [NADP],; R01899; Isocitrate dehydrogenase [NADP], mitochondrial; IDP1_1; rxn674_x; rxn674_p; isocitrate dehydrogenase (NADP(+))
EC numbers: 1.1.1.42 (isocitrate dehydrogenase (NADP(+)))
Source identifiers: BiGG ICITRED, BiGG r0422, BiGG r0423, BiGG r0424, KEGG R01899, SABIO-RK 242, ModelSEED rxn01387, ModelSEED rxn30142, ModelSEED rxn32167, ModelSEED rxn32171, VMH r0422, VMH r0423, VMH r0424
MetaNetX MNXR191204
